STX3: pathway-derived functional interactions
Reactome functional interaction network. Organism: Homo sapiens.

- STX3 is functionally linked, without direction, to [same complex, shared input] TXLNA.